# TRIB1
Organism: Homo sapiens
Identifier: Q96RU8
Protein name: Tribbles homolog 1

Regulation collected from pathway and interaction resources:
FOXA1 (Hepatocyte nuclear factor 3-alpha) regulates transcription of TRIB1 [ENCODE-proximal, HOCOMOCO, PAZAR, DoRothEA confidence C; PMID 21572391]
FOXP3 (Forkhead box protein P3) regulates transcription of TRIB1 [HTRIdb; PMID 20554955]
Transcription factors without a cited paper, each regulates transcription of TRIB1: MYC [ARACNe-GTEx, ReMap, RegNetwork, TRED, DoRothEA confidence B]
hsa-miR-101-3p targets the mRNA of TRIB1 [miRTarBase; PMID 33329538]
hsa-miR-122a;hsa-miR-122 targets the mRNA of TRIB1 [miRTarBase; PMID 19296470]
hsa-miR-224* targets the mRNA of TRIB1 [ncRDeathDB; PMID 24382668]
hsa-miR-224-5p targets the mRNA of TRIB1 [miRTarBase, ncRDeathDB; PMID 24382668]
Binding partners, no direction known: CEBPA [DIP, HINT; PMID 26455797, 30254053]; COP1 [HINT, Lit-BM-17; PMID 27041596, 32707033, 33961781, 25117710]; STK40 [HINT, IntAct; PMID 25852190, 32707033, 33961781]

Intercellular roles and location: intracellular, receptor